# IGLV3-19
Organism: Homo sapiens

Complexes listed under this subunit:
- IGLV3-19 x6 [PDB; PDB:6z1i, PDB:6z1o]